KITLG: innate immunity interactions
Curated in InnateDB. Organism: Homo sapiens.

- EGR1 interacts with KITLG (physical association; KITLG dna). chromatin immunoprecipitation array, monocyte, peripheral blood, PMID 19374776